Sez6l (MGI:MGI:1935121)
GO-CAM causal activity model. Organism: Mus musculus.

Annotated activities:
- Sez6l has no recorded molecular function [no data found: GO_REF:0000015]
- Sez6l acts causally upstream of or within activation of protein kinase C activity (occurs in cerebellum) [genetic interaction: PMID 16814779]
- Sez6l acts causally upstream of or within cerebellar Purkinje cell layer development [genetic interaction: PMID 16814779]
- Sez6l acts causally upstream of or within adult locomotory behavior [genetic interaction: PMID 16814779]
- Sez6l acts causally upstream of or within synapse maturation (occurs in cerebellum) [genetic interaction: PMID 16814779]
Other statements:
- Sez6l (located in endoplasmic reticulum (part of cerebellum)) [direct assay: PMID 16814779]
- Sez6l (located in neuronal cell body (part of cerebellum)) [direct assay: PMID 16814779]